Regulon: SAM regulon
Species: Clostridium bartlettii DSM 16795
Database: RegPrecise 3
Biological process: Methionine biosynthesis
Effector: S-adenosylmethionine
Regulator family: RF00162
Regulog: SAM - Clostridiaceae
Regulator type: RNA regulatory element
Size: 6 genes in 4 operons
Method: comparative genomics reconstruction; positions are relative to the first gene's start codon

Regulated operons:
Operon metY
  Element: ATTCTTATCAAGAGA... at -257 (score 84.3)
  metY (CLOBAR_02816): O-acetylhomoserine sulfhydrylase (EC 2.5.1.49) / O-succinylhomoserine sulfhydrylase (EC 2.5.1.48)
Operon metQ2
  Element: AGTCTTATCAAGAGC... at -218 (score 93.9)
  metQ2 (CLOBAR_01632): Methionine ABC transporter substrate-binding protein
Operon metN-metP-metQ
  Element: ACTCTTATCAAGAGT... at -277 (score 95.9)
  metN (CLOBAR_00998): Methionine ABC transporter ATP-binding protein
  metP (CLOBAR_00997): Methionine ABC transporter permease protein
  metQ (CLOBAR_00996): Methionine ABC transporter substrate-binding protein
Operon metK
  Element: TACCTTATCAAGAGA... at -303 (score 97.8)
  metK (CLOBAR_00743): S-adenosylmethionine synthetase (EC 2.5.1.6)
